enabled by TMEM168 Hsap PMID:32175648
GO-CAM causal activity model. Organism: Homo sapiens.

Other statements:
- LMNA (located in nuclear membrane) [direct assay: PMID 32175648]
- TMEM168 (located in nuclear membrane) [direct assay: PMID 32175648]

Gene products: LMNA, TMEM168